A KEGG ortholog group

The ortholog described above: purine-cytosine permease
KEGG ortholog K29031
Symbol: FCY2, FCY21, FCY22, FCYB
